Hypothetical model for how the translational control checkpoint is disabled in human lung cancer
Eukaryotic Initiation Factor 4E Binding Protien Family of Protiens: Sentinels at a Translational Control Checkpoint in Lung Tumor Defense. Yong Y Kim, et al. Cancer Res. ;69(21):8455-8462. PMC2805259, F5

Hypothetical model for how the translational control checkpoint is disabled in human lung cancer. A. Mouse: Knockout of 4E-BP1 and 4E-BP2 leads to steady state translational activation of genes governing growth, proliferation, angiogenesis and CYP2A5, the enzyme bioactivating NNK. B. Human smokers: Exposure to NNK causes mutations leading to Ras/PI3K/Akt/mTOR pathway activation. This inactivates the 4E-BP system and creates a 4E-BP null phenocopy. A potential feed-forward loop is set up in which the genome-wide translational profile is shifted to activate genes driving growth, proliferation, angiogenesis and NNK bioactivation; so that the target cell is pushed further along the cancer pathway and NNK is a more potent mutagen.
